Organism: Homo sapiens

Regulation collected from pathway and interaction resources:
- E2F1 (Transcription factor E2F1) induces transcription of [this gene product] [TransmiR; PMID 21857159]
- NFKB1 (Nuclear factor NF-kappa-B p105 subunit) induces transcription of [this gene product] [TransmiR; PMID 24418602]

Target: hsa-miR-449c-5p
Identifier: MIMAT0010251